Ortholog: uncharacterized protein
KEGG ortholog K06884

[Functional classification]
  KEGG Orthology (KO) > Not Included in Pathway or Brite > Poorly characterized > Function unknown

[Genes in model organisms]
  Escherichia coli K-12 MG1655: yciG, ymdF
  Bacillus subtilis subsp. subtilis 168: gsiB
  Pseudomonas aeruginosa PAO1: PA2146, PA2190

[Cross-references]
  COG: COG3729
